Curated chemical-gene interactions, Comparative Toxicogenomics Database
Organism: organism not stated

Interactions in context:
- the compound results in decreased activity of [CHRNA3 protein binds to CHRNB2 protein] (PMID 18450646)
- the compound binds to and results in decreased activity of CHRNA6 protein (PMID 19644040)

Compound: alpha-conotoxin MII (MeSH C098872)
